Automatic matches of the figure's words to Homo sapiens gene names (unchecked): PDGFRB, EGFR, AXL, ERBB2, NRAS, PTEN, BRAF

Caption: Scheme depicting mechanisms of resistance observed to BRAF and MEK1/2 inhibitors in vitro and in vivo. Resistance is largely mediated by alternative means of MAPK pathway activation. Mutations in MEK1 and MEK2 that interfere with drug binding-pockets or that upregulate inherent kinase activity mediate resistance to both BRAF and MEK inhibitors. The pathway can also be reactivated through gain-of-function NRASQ61H/K/R mutations, alternative splice variants of BRAFV600E, overexpression of BRAFV600E, CRAF or Cancer Osaka thyroid oncogene (COT1) or phosphatase and tensin homolog (PTEN) mutations. Overexpression of RTKs including platelet-derived growth factor receptor β (PDGFRβ), epidermal growth factor receptor (ERBB2), insulin-like growth factor 1 receptor (IGFR1), hepatocyte growth factor receptor (MET) and AXL RTK have also been proposed to drive resistance.
Paper: Activated MEK cooperates with Cdkn2a and Pten loss to promote the development and maintenance of melanoma. H Yang, et al. Oncogene. 2017 Jul 6;36(27):3842-3851. PMC5501768, F1
Pathway figure: Scheme depicting mechanisms of resistance observed to BRAF and MEK1/2 inhibitors in vitro and in vivo
